Compound: 17beta-Hydroxy-17-methylandrosta-4,9(11)-dien-3-one
KEGG compound C14684
Also called: 4,9(11)-Androstadien-17alpha-methyl-17beta-ol-3-one

[Properties]
Formula: C20H28O2
Exact mass: 300.2089
Mol weight: 300.43

[Cross-references]
CAS: 1039-17-4
PubChem: 17395683
NIKKAJI: J208.705G
